Desmosomal cadherin to Wint signaling pathway
KEGG network element N02009, Homo sapiens
Type: Reference

Definition:
DSC/DSG == DSC/DSG // JUP -| CTNNB -> (TCF/LEF+CBP)

Steps:
1. DSC/DSG (((DSC1, DSC2, DSC3), (DSG1, DSG2, DSG3, DSG4))) forms a complex with DSC/DSG.
2. DSC/DSG has lost its interaction with JUP.
3. JUP inhibits CTNNB (CTNNB1).
4. CTNNB activates (TCF/LEF+CBP) ((TCF7, TCF7L1, TCF7L2, LEF1)+(CREBBP, EP300)).

Genes:
DSC1; desmocollin 1 (GeneID 1823)
DSC2; desmocollin 2 (GeneID 1824)
DSC3; desmocollin 3 (GeneID 1825)
DSG1; desmoglein 1 (GeneID 1828)
DSG2; desmoglein 2 (GeneID 1829)
DSG3; desmoglein 3 (GeneID 1830)
DSG4; desmoglein 4 (GeneID 147409)
JUP; junction plakoglobin (GeneID 3728)
CTNNB1; catenin beta 1 (GeneID 1499)
TCF7; transcription factor 7 (GeneID 6932)
TCF7L1; transcription factor 7 like 1 (GeneID 83439)
TCF7L2; transcription factor 7 like 2 (GeneID 6934)
LEF1; lymphoid enhancer binding factor 1 (GeneID 51176)
CREBBP; CREB binding lysine acetyltransferase (GeneID 1387)
EP300; EP300 lysine acetyltransferase (GeneID 2033)

Network maps:
Cadherin signaling (nt06549)

Pathways:
Cadherin signaling (hsa04519)

References:
Moncayo-Arlandi J and Brugada R. Unmasking the molecular link between arrhythmogenic cardiomyopathy and Brugada syndrome. Nat Rev Cardiol 14:744-756 (2017) PMID:28703223
Muller L et al. Desmosomes as Signaling Hubs in the Regulation of Cell Behavior. Front Cell Dev Biol 9:745670 (2021) PMID:34631720
